GRB10
Type: protein
Organism: Homo sapiens
Identifier: Q13322
Protein name: Growth factor receptor-bound protein 10

Curated causal relations that act on it:
14-3-3 (protein family: YWHAQ, YWHAB, SFN, YWHAG, YWHAE, YWHAZ, YWHAH) up-regulates GRB10 by binding.
  Evidence (PMID 15722337; Homo sapiens): The interaction of phosphorylated grb10 with 14-3-3 may lead to the translocation of grb10 back to the cytosol

FLT3 (Receptor-type tyrosine-protein kinase FLT3) up-regulates the activity of GRB10 by binding.
  Evidence (PMID 23246379; Mus musculus, BA/F3 cell): These results suggest that Grb10 binds to both normal and oncogenic FLT3 and induces PI3K–Akt and STAT5 signaling pathways resulting in an enhanced proliferation, survival and colony formation of hematopoietic cells.

GIGYF2 (GRB10-interacting GYF protein 2) up-regulates the activity of GRB10 by binding.
  Evidence (PMID 20670374; Mus musculus): We demonstrated that, in cultured cells and mammalian brains, GIGYF2 interacts and colocalises with Grb10, promoting ligand‐induced ubiquitination of IGF‐1R, and thereby regulates receptor degradation

RET (Proto-oncogene tyrosine-protein kinase receptor Ret) up-regulates GRB10 by binding.
  Evidence (PMID 8631863; Homo sapiens): Grb7 and grb10, likely relay signals emanating from ret to other, as yet, unidentified targets within the cell

ERK1/2 (protein family: MAPK3, MAPK1) up-regulates GRB10 by phosphorylation.
  Evidence (PMID 15952796; Homo sapiens; inferred from 70% family members): Phosphorylation of grb10 by mitogen-activated protein kinase: identification of ser150 and ser476 of human grb10zeta as major phosphorylation sitesreplacing ser(150) and ser(476) with alanines reduced the inhibitory effect of human grb10zeta on insulin-stimulated irs1 tyrosine phosphorylation

Gbeta (protein family: GNB5, GNB3, GNB1, GNB2, GNB4) up-regulates GRB10 by phosphorylation.
  Evidence (PMID 15952796; Homo sapiens; inferred from 70% family members): Phosphorylation of grb10 by mitogen-activated protein kinase: identification of ser150 and ser476 of human grb10zeta as major phosphorylation sitesreplacing ser(150) and ser(476) with alanines reduced the inhibitory effect of human grb10zeta on insulin-stimulated irs1 tyrosine phosphorylation

MAPK1 (Mitogen-activated protein kinase 1) up-regulates GRB10 by phosphorylation at Ser476 (MNILGSQsPLHPSTL), Ser150 (PELCGPGsPPVLTPG).
  Evidence (PMID 15952796; Homo sapiens): We show that grb10 is a direct substrate of the p42/44 mitogen-activated protein kinase (mapk)we identified ser(150), ser(418), and ser(476) of human grb10zeta as mapk-mediated in vitro phosphorylation sites. Replacing ser(150) and ser(476) with alanines reduced the inhibitory effect of human grb10zeta on insulin-stimulated irs1 tyrosine phosphorylation. Taken together, our findings suggest that phosphorylation of the adaptor protein may provide a feedback inhibitory mechanism by which grb10 regulates insulin signaling.

MAPK3 (Mitogen-activated protein kinase 3) up-regulates GRB10 by phosphorylation at Ser476 (MNILGSQsPLHPSTL), Ser150 (PELCGPGsPPVLTPG).
  Evidence (PMID 15952796; Homo sapiens): Phosphorylation of grb10 by mitogen-activated protein kinase: identification of ser150 and ser476 of human grb10zeta as major phosphorylation sitesreplacing ser(150) and ser(476) with alanines reduced the inhibitory effect of human grb10zeta on insulin-stimulated irs1 tyrosine phosphorylation

MTOR (Serine/threonine-protein kinase mTOR) up-regulates GRB10 by phosphorylation; acting in mTORC1.
  Evidence (PMID 21659604; Homo sapiens): The adaptor protein grb10 was identified as an mtorc1 substrate that mediates the phosphoinositide 3-kinase.

mTORC1 (complex: MTOR, RPTOR, DEPTOR, AKT1S1, MLST8) up-regulates GRB10 by phosphorylation.
  Evidence (PMID 21659604; Homo sapiens): The adaptor protein grb10 was identified as an mtorc1 substrate that mediates the phosphoinositide 3-kinase.

FYN (Tyrosine-protein kinase Fyn) down-regulates GRB10 by phosphorylation at Tyr67 (NASLESLySACSMQS).
  Evidence (PMID 10871840; Homo sapiens): Grb10 tyrosine phosphorylation was stimulated by expression of constitutively active src or fyn in cells and by incubation with purified src or fyn in vitro. The insulin stimulated or src/fyn-mediated tyrosine phosphorylation in vivo was significantly reduced when grb10 tyrosine 67 was changed to glycine. This mutant form of grb10 bound with higher affinity to the ir in cells than that of the wild-type protein, suggesting that tyrosine phosphorylation of grb10 may normally negatively regulate its binding to the ir.

SRC (Proto-oncogene tyrosine-protein kinase Src) down-regulates GRB10 by phosphorylation at Tyr67 (NASLESLySACSMQS).
  Evidence (PMID 10871840; Homo sapiens): Grb10 tyrosine phosphorylation was stimulated by expression of constitutively active src or fyn in cells and by incubation with purified src or fyn in vitro. The insulin stimulated or src/fyn-mediated tyrosine phosphorylation in vivo was significantly reduced when grb10 tyrosine 67 was changed to glycine. This mutant form of grb10 bound with higher affinity to the ir in cells than that of the wild-type protein, suggesting that tyrosine phosphorylation of grb10 may normally negatively regulate its binding to the ir.

MAPK1 (Mitogen-activated protein kinase 1) acts, with unknown effect, on GRB10 by phosphorylation at Ser418 (QQRKALLsPFSTPVR).
  Evidence (PMID 15952796; in vitro): We identified Ser150, Ser418, and Ser476 of human Grb10 as MAPK-mediated in vitro phosphorylation sites.

MAPK3 (Mitogen-activated protein kinase 3) acts, with unknown effect, on GRB10 by phosphorylation at Ser418 (QQRKALLsPFSTPVR).
  Evidence (PMID 15952796; in vitro): We identified Ser150, Ser418, and Ser476 of human Grb10 as MAPK-mediated in vitro phosphorylation sites.